CDKN2B (cyclin dependent kinase inhibitor 2B)
Homo sapiens, OmniPath curated transcription factor targets

Targets, with the resources that list them (1):
- SMAD2 (SMAD family member 2): KEGG
